Ptpn13: innate immunity interactions
Curated in InnateDB. Organism: Mus musculus.

- BRD7 interacts with Ptpn13 (physical association). two hybrid, PMID 10526152; anti bait coimmunoprecipitation, kidney, PMID 10526152